Pathway: dimethylallyl diphosphate biosynthesis
Organism: Cyanothece sp. (strain PCC 7425 / ATCC 29141)

Class: Isoprenoid biosynthesis

Sub-pathway: dimethylallyl diphosphate from (2E)-4-hydroxy-3-methylbutenyl diphosphate
Step 1 of 1: 4-hydroxy-3-methylbut-2-enyl diphosphate reductase, gene ispH (Cyan7425_2354), UniProt B8HWD3, EC 1.17.7.4
  isopentenyl diphosphate + 2 oxidized [2Fe-2S]-[ferredoxin] + H2O = (2E)-4-hydroxy-3-methylbut-2-enyl diphosphate + 2 reduced [2Fe-2S]-[ferredoxin] + 2 H(+) [RHEA:24488]
  dimethylallyl diphosphate + 2 oxidized [2Fe-2S]-[ferredoxin] + H2O = (2E)-4-hydroxy-3-methylbut-2-enyl diphosphate + 2 reduced [2Fe-2S]-[ferredoxin] + 2 H(+) [RHEA:24825]
  Cofactors: [4Fe-4S] cluster
  Evidence for the pathway: by sequence model
